Curated chemical-gene interactions, Comparative Toxicogenomics Database
Organism: Rattus norvegicus

Interactions in context:
- [Plasticizers co-treated with the compound co-treated with Linuron co-treated with enzacamene co-treated with octylmethoxycinnamate co-treated with Dichlorodiphenyl Dichloroethylene co-treated with butylparaben co-treated with Acetaminophen] results in decreased expression of AVP mRNA (PMID 34383603)
- [[Phytochemicals co-treated with Environmental Pollutants co-treated with Food Preservatives co-treated with Plasticizers co-treated with Sunscreening Agents co-treated with Insecticides co-treated with the compound co-treated with Herbicides] affects the susceptibility to perfluoro-n-nonanoic acid] which results in decreased expression of BDNF protein (PMID 25588985)
- [Plasticizers co-treated with the compound co-treated with Linuron co-treated with enzacamene co-treated with octylmethoxycinnamate co-treated with Dichlorodiphenyl Dichloroethylene co-treated with butylparaben co-treated with Acetaminophen] results in increased expression of CARTPT mRNA (PMID 34383603)
- [Plasticizers co-treated with the compound co-treated with Linuron co-treated with enzacamene co-treated with octylmethoxycinnamate co-treated with Dichlorodiphenyl Dichloroethylene co-treated with butylparaben co-treated with Acetaminophen] affects the expression of CRH mRNA (PMID 34383603)
- [perfluoro-n-nonanoic acid co-treated with [Phytochemicals co-treated with Environmental Pollutants co-treated with Food Preservatives co-treated with Plasticizers co-treated with Sunscreening Agents co-treated with Insecticides co-treated with the compound co-treated with Herbicides]] results in increased expression of CYP19A1 mRNA (PMID 25588985)
- [Plasticizers co-treated with the compound co-treated with Linuron co-treated with enzacamene co-treated with octylmethoxycinnamate co-treated with Dichlorodiphenyl Dichloroethylene co-treated with butylparaben co-treated with Acetaminophen] results in decreased expression of DNM1 mRNA (PMID 34383603)
- [Plasticizers co-treated with the compound co-treated with Linuron co-treated with enzacamene co-treated with octylmethoxycinnamate co-treated with Dichlorodiphenyl Dichloroethylene co-treated with butylparaben co-treated with Acetaminophen] results in decreased expression of ESR1 mRNA (PMID 34383603)
- [perfluoro-n-nonanoic acid co-treated with [Phytochemicals co-treated with Environmental Pollutants co-treated with Food Preservatives co-treated with Plasticizers co-treated with Sunscreening Agents co-treated with Insecticides co-treated with the compound co-treated with Herbicides]] results in decreased expression of FSHB protein (PMID 25588985)
- [Plasticizers co-treated with the compound co-treated with Linuron co-treated with enzacamene co-treated with octylmethoxycinnamate co-treated with Dichlorodiphenyl Dichloroethylene co-treated with butylparaben co-treated with Acetaminophen] results in decreased expression of GRID2 mRNA (PMID 34383603)
- [Plasticizers co-treated with the compound co-treated with Linuron co-treated with enzacamene co-treated with octylmethoxycinnamate co-treated with Dichlorodiphenyl Dichloroethylene co-treated with butylparaben co-treated with Acetaminophen] results in decreased expression of GRIN2D mRNA (PMID 34383603)
- [perfluoro-n-nonanoic acid co-treated with [Phytochemicals co-treated with Environmental Pollutants co-treated with Food Preservatives co-treated with Plasticizers co-treated with Sunscreening Agents co-treated with Insecticides co-treated with the compound co-treated with Herbicides]] results in decreased expression of HSD11B1 mRNA (PMID 25588985)
- [perfluoro-n-nonanoic acid co-treated with [Phytochemicals co-treated with Environmental Pollutants co-treated with Food Preservatives co-treated with Plasticizers co-treated with Sunscreening Agents co-treated with Insecticides co-treated with the compound co-treated with Herbicides]] results in decreased expression of HSD17B3 mRNA (PMID 25588985)
- [Plasticizers co-treated with the compound co-treated with Linuron co-treated with enzacamene co-treated with octylmethoxycinnamate co-treated with Dichlorodiphenyl Dichloroethylene co-treated with butylparaben co-treated with Acetaminophen] results in decreased expression of KISS1 mRNA (PMID 34383603)
- [perfluoro-n-nonanoic acid co-treated with [Phytochemicals co-treated with Environmental Pollutants co-treated with Food Preservatives co-treated with Plasticizers co-treated with Sunscreening Agents co-treated with Insecticides co-treated with the compound co-treated with Herbicides]] results in decreased expression of LHB protein (PMID 25588985)
- [Plasticizers co-treated with the compound co-treated with Linuron co-treated with enzacamene co-treated with octylmethoxycinnamate co-treated with Dichlorodiphenyl Dichloroethylene co-treated with butylparaben co-treated with Acetaminophen] results in decreased expression of NR3C1 mRNA (PMID 34383603)
- [Plasticizers co-treated with the compound co-treated with Linuron co-treated with enzacamene co-treated with octylmethoxycinnamate co-treated with Dichlorodiphenyl Dichloroethylene co-treated with butylparaben co-treated with Acetaminophen] results in decreased expression of OXT mRNA (PMID 34383603)
- [[Phytochemicals co-treated with Environmental Pollutants co-treated with Food Preservatives co-treated with Plasticizers co-treated with Sunscreening Agents co-treated with Insecticides co-treated with the compound co-treated with Herbicides] affects the susceptibility to perfluoro-n-nonanoic acid] which results in decreased expression of POMC protein modified form (PMID 25588985)
- [Plasticizers co-treated with the compound co-treated with Linuron co-treated with enzacamene co-treated with octylmethoxycinnamate co-treated with Dichlorodiphenyl Dichloroethylene co-treated with butylparaben co-treated with Acetaminophen] affects the expression of POMC mRNA (PMID 34383603)
- [Plasticizers co-treated with the compound co-treated with Linuron co-treated with enzacamene co-treated with octylmethoxycinnamate co-treated with Dichlorodiphenyl Dichloroethylene co-treated with butylparaben co-treated with Acetaminophen] results in decreased expression of PPP1R1B mRNA (PMID 34383603)
- [[Phytochemicals co-treated with Environmental Pollutants co-treated with Food Preservatives co-treated with Plasticizers co-treated with Sunscreening Agents co-treated with Insecticides co-treated with the compound co-treated with Herbicides] affects the susceptibility to perfluoro-n-nonanoic acid] which results in decreased expression of PRL protein (PMID 25588985)
- [perfluoro-n-nonanoic acid co-treated with [Phytochemicals co-treated with Environmental Pollutants co-treated with Food Preservatives co-treated with Plasticizers co-treated with Sunscreening Agents co-treated with Insecticides co-treated with the compound co-treated with Herbicides]] results in increased expression of SLC22A6 protein (PMID 25588985)
- [Phytochemicals co-treated with Environmental Pollutants co-treated with Food Preservatives co-treated with Plasticizers co-treated with Sunscreening Agents co-treated with Insecticides co-treated with the compound co-treated with Herbicides] inhibits the reaction [perfluoro-n-nonanoic acid results in decreased expression of SLCO4C1 protein] (PMID 25588985)
- [Plasticizers co-treated with the compound co-treated with Linuron co-treated with enzacamene co-treated with octylmethoxycinnamate co-treated with Dichlorodiphenyl Dichloroethylene co-treated with butylparaben co-treated with Acetaminophen] results in decreased expression of TH mRNA (PMID 34383603)

Effects on cell and tissue processes:
- [[Plasticizers co-treated with the compound co-treated with Linuron co-treated with enzacamene co-treated with octylmethoxycinnamate co-treated with Dichlorodiphenyl Dichloroethylene co-treated with butylparaben co-treated with Acetaminophen] affects ovarian follicle development] which results in decreased antral ovarian follicle growth, in Ovarian Follicle (PMID 34383603)
- [[Plasticizers co-treated with the compound co-treated with Linuron co-treated with enzacamene co-treated with octylmethoxycinnamate co-treated with Dichlorodiphenyl Dichloroethylene co-treated with butylparaben co-treated with Acetaminophen] affects estrous cycle] which results in decreased diestrus, in Ovary (PMID 34383603)
- [Plasticizers co-treated with the compound co-treated with Linuron co-treated with enzacamene co-treated with octylmethoxycinnamate co-treated with Dichlorodiphenyl Dichloroethylene co-treated with butylparaben co-treated with Acetaminophen] affects estrous cycle, in Ovary (PMID 34383603)
- [[Plasticizers co-treated with the compound co-treated with Linuron co-treated with enzacamene co-treated with octylmethoxycinnamate co-treated with Dichlorodiphenyl Dichloroethylene co-treated with butylparaben co-treated with Acetaminophen] affects estrous cycle] which results in decreased proestrus, in Ovary (PMID 34383603)
- [[Plasticizers co-treated with the compound co-treated with Linuron co-treated with enzacamene co-treated with octylmethoxycinnamate co-treated with Dichlorodiphenyl Dichloroethylene co-treated with butylparaben co-treated with Acetaminophen] affects estrous cycle] which results in increased estrus, in Ovary (PMID 34383603)
- [[Plasticizers co-treated with the compound co-treated with Linuron co-treated with enzacamene co-treated with octylmethoxycinnamate co-treated with Dichlorodiphenyl Dichloroethylene co-treated with butylparaben co-treated with Acetaminophen] affects ovarian follicle development] which results in increased female germ-line cyst formation, in Ovarian Follicle (PMID 34383603)
- [[Plasticizers co-treated with the compound co-treated with Linuron co-treated with enzacamene co-treated with octylmethoxycinnamate co-treated with Dichlorodiphenyl Dichloroethylene co-treated with butylparaben co-treated with Acetaminophen] affects ovarian follicle development] which results in increased germ cell development, in Ovarian Follicle (PMID 34383603)
- [Plasticizers co-treated with the compound co-treated with Linuron co-treated with enzacamene co-treated with octylmethoxycinnamate co-treated with Dichlorodiphenyl Dichloroethylene co-treated with butylparaben co-treated with Acetaminophen] affects H3K27me3 modified histone binding, in Chromatin (PMID 34383603)
- [[Plasticizers co-treated with the compound co-treated with Linuron co-treated with enzacamene co-treated with octylmethoxycinnamate co-treated with Dichlorodiphenyl Dichloroethylene co-treated with butylparaben co-treated with Acetaminophen] affects H3K27me3 modified histone binding] which affects the expression of CRH mRNA, in Chromatin (PMID 34383603)
- [[Plasticizers co-treated with the compound co-treated with Linuron co-treated with enzacamene co-treated with octylmethoxycinnamate co-treated with Dichlorodiphenyl Dichloroethylene co-treated with butylparaben co-treated with Acetaminophen] affects H3K27me3 modified histone binding] which results in decreased expression of KISS1 mRNA, in Chromatin (PMID 34383603)
- [[Plasticizers co-treated with the compound co-treated with Linuron co-treated with enzacamene co-treated with octylmethoxycinnamate co-treated with Dichlorodiphenyl Dichloroethylene co-treated with butylparaben co-treated with Acetaminophen] affects H3K27me3 modified histone binding] which results in decreased expression of NR3C1 mRNA, in Chromatin (PMID 34383603)
- [[Plasticizers co-treated with the compound co-treated with Linuron co-treated with enzacamene co-treated with octylmethoxycinnamate co-treated with Dichlorodiphenyl Dichloroethylene co-treated with butylparaben co-treated with Acetaminophen] affects H3K27me3 modified histone binding] which results in decreased expression of TH mRNA, in Chromatin (PMID 34383603)
- [Plasticizers co-treated with the compound co-treated with Linuron co-treated with enzacamene co-treated with octylmethoxycinnamate co-treated with Dichlorodiphenyl Dichloroethylene co-treated with butylparaben co-treated with Acetaminophen] affects histone H3-K27 trimethylation, in Chromatin (PMID 34383603)
- [Plasticizers co-treated with the compound co-treated with Linuron co-treated with enzacamene co-treated with octylmethoxycinnamate co-treated with Dichlorodiphenyl Dichloroethylene co-treated with butylparaben co-treated with Acetaminophen] affects histone H3-K4 trimethylation, in Chromatin (PMID 34383603)
- [Plasticizers co-treated with the compound co-treated with Linuron co-treated with enzacamene co-treated with octylmethoxycinnamate co-treated with Dichlorodiphenyl Dichloroethylene co-treated with butylparaben co-treated with Acetaminophen] affects histone H3-K9 acetylation, in Chromatin (PMID 34383603)
- [Plasticizers co-treated with the compound co-treated with Linuron co-treated with enzacamene co-treated with octylmethoxycinnamate co-treated with Dichlorodiphenyl Dichloroethylene co-treated with butylparaben co-treated with Acetaminophen] affects lysine-acetylated histone binding, in Chromatin (PMID 34383603)
- [[Plasticizers co-treated with the compound co-treated with Linuron co-treated with enzacamene co-treated with octylmethoxycinnamate co-treated with Dichlorodiphenyl Dichloroethylene co-treated with butylparaben co-treated with Acetaminophen] affects lysine-acetylated histone binding] which results in decreased expression of ESR1 mRNA, in Chromatin (PMID 34383603)
- [[Plasticizers co-treated with the compound co-treated with Linuron co-treated with enzacamene co-treated with octylmethoxycinnamate co-treated with Dichlorodiphenyl Dichloroethylene co-treated with butylparaben co-treated with Acetaminophen] affects lysine-acetylated histone binding] which results in decreased expression of NR3C1 mRNA, in Chromatin (PMID 34383603)
- [Plasticizers co-treated with the compound co-treated with Linuron co-treated with enzacamene co-treated with octylmethoxycinnamate co-treated with Dichlorodiphenyl Dichloroethylene co-treated with butylparaben co-treated with Acetaminophen] affects maternal behavior (PMID 34383603)
- [Plasticizers co-treated with the compound co-treated with Linuron co-treated with enzacamene co-treated with octylmethoxycinnamate co-treated with Dichlorodiphenyl Dichloroethylene co-treated with butylparaben co-treated with Acetaminophen] affects methylated histone binding, in Chromatin (PMID 34383603)
- [[Plasticizers co-treated with the compound co-treated with Linuron co-treated with enzacamene co-treated with octylmethoxycinnamate co-treated with Dichlorodiphenyl Dichloroethylene co-treated with butylparaben co-treated with Acetaminophen] affects methylated histone binding] which affects the expression of POMC mRNA, in Chromatin (PMID 34383603)
- [[Plasticizers co-treated with the compound co-treated with Linuron co-treated with enzacamene co-treated with octylmethoxycinnamate co-treated with Dichlorodiphenyl Dichloroethylene co-treated with butylparaben co-treated with Acetaminophen] affects methylated histone binding] which results in decreased expression of NR3C1 mRNA, in Chromatin (PMID 34383603)
- [[Plasticizers co-treated with the compound co-treated with Linuron co-treated with enzacamene co-treated with octylmethoxycinnamate co-treated with Dichlorodiphenyl Dichloroethylene co-treated with butylparaben co-treated with Acetaminophen] affects methylated histone binding] which results in decreased expression of OXT mRNA, in Chromatin (PMID 34383603)
- [[Plasticizers co-treated with the compound co-treated with Linuron co-treated with enzacamene co-treated with octylmethoxycinnamate co-treated with Dichlorodiphenyl Dichloroethylene co-treated with butylparaben co-treated with Acetaminophen] affects methylated histone binding] which results in decreased expression of TH mRNA, in Chromatin (PMID 34383603)
- [[Plasticizers co-treated with the compound co-treated with Linuron co-treated with enzacamene co-treated with octylmethoxycinnamate co-treated with Dichlorodiphenyl Dichloroethylene co-treated with butylparaben co-treated with Acetaminophen] affects ovarian follicle development] which results in increased ovarian follicle atresia, in Ovarian Follicle (PMID 34383603)
- [Plasticizers co-treated with the compound co-treated with Linuron co-treated with enzacamene co-treated with octylmethoxycinnamate co-treated with Dichlorodiphenyl Dichloroethylene co-treated with butylparaben co-treated with Acetaminophen] affects ovarian follicle development, in Ovarian Follicle (PMID 34383603)

Compound: Fungicides, Industrial (MeSH D005659)
